Atp6v0a2 (MGI:MGI:104855)
GO-CAM causal activity model. Organism: Mus musculus.

Other statements:
- Atp6v0a2 (located in acrosomal vesicle) [PMID 11872743]
- Atp6v0a2 (located in intracellular organelle) [PMID 12672822]
- Atp6v0a2 (located in perinuclear region of cytoplasm) [PMID 19549681]